Organism: Homo sapiens

Regulation collected from pathway and interaction resources:
ATM (Serine-protein kinase ATM) acts on [this gene product] [SPIKE; PMID 17525332]
ATR (Serine/threonine-protein kinase ATR) acts on [this gene product] [SPIKE; PMID 18077418]
AR (Androgen receptor) regulates transcription of [this gene product] [HTRIdb; PMID 20610535]
FOXP3 (Forkhead box protein P3) regulates transcription of [this gene product] [HTRIdb; PMID 20554955]

Intercellular roles and location: intracellular

Target: SCAF8
Identifier: Q9UPN6
Protein name: SR-related and CTD-associated factor 8